Pathway: L-leucine biosynthesis
Organism: Vibrio vulnificus (strain YJ016)

Class: Amino-acid biosynthesis

Sub-pathway: L-leucine from 3-methyl-2-oxobutanoate
Step 1 of 4: 2-isopropylmalate synthase, gene leuA (VV0487), UniProt Q7MP77, EC 2.3.3.13
  3-methyl-2-oxobutanoate + acetyl-CoA + H2O = (2S)-2-isopropylmalate + CoA + H(+) [RHEA:21524]
  Cofactors: Mn(2+)
  Location: Cytoplasm
  Evidence for the pathway: by sequence model
Step 2 of 4: 3-isopropylmalate dehydratase large subunit, gene leuC (VV0485), UniProt Q7MP79, EC 4.2.1.33
  (2R,3S)-3-isopropylmalate = (2S)-2-isopropylmalate [RHEA:32287]
  Cofactors: [4Fe-4S] cluster
  Evidence for the pathway: by sequence model
Step 2 of 4: 3-isopropylmalate dehydratase small subunit, gene leuD (VV0484), UniProt Q7MP80, EC 4.2.1.33
  (2R,3S)-3-isopropylmalate = (2S)-2-isopropylmalate [RHEA:32287]
  Function: Catalyzes the isomerization between 2-isopropylmalate and 3-isopropylmalate, via the formation of 2-isopropylmaleate.
  Evidence for the pathway: by sequence model
Step 3 of 4: 3-isopropylmalate dehydrogenase, gene leuB (VV0486), UniProt Q7MP78, EC 1.1.1.85
  (2R,3S)-3-isopropylmalate + NAD(+) = 4-methyl-2-oxopentanoate + CO2 + NADH [RHEA:32271]
  Cofactors: Mg(2+), Mn(2+)
  Location: Cytoplasm
  Function: Catalyzes the oxidation of 3-carboxy-2-hydroxy-4-methylpentanoate (3-isopropylmalate) to 3-carboxy-4-methyl-2-oxopentanoate. The product decarboxylates to 4-methyl-2 oxopentanoate.
  Evidence for the pathway: by sequence model
